MNXR177930: RXN66-316.c.metaexp.NADP_NADPH

Reaction: H(+) (MNXM1) + O2 (MNXM735438) + NADPH (MNXM738702) + 4alpha-hydroxymethylzymosterol (MNXM741158) = NADP(+) (MNXM5) + 4alpha-formylzymosterol (MNXM739479) + 2 H2O (WATER)
Mass and charge balanced.
Compounds:
- H(+) (MNXM1; mnx:PROTON), H, charge 1, SMILES [H+]
- O2 (MNXM735438; chebi:15379), O2, charge 0, SMILES O=O
- NADPH (MNXM738702; chebi:57783), C21H26N7O17P3, charge -4, SMILES NC(=O)C1=CN([C@@H]2O[C@H](COP(=O)([O-])OP(=O)([O-])OC[C@H]3O[C@@H](N4C=NC5=C4N=CN=C5N)[C@H](OP(=O)([O-])[O-])[C@@H]3O)[C@@H](O)[C@H]2O)C=CC1
- 4alpha-hydroxymethylzymosterol (MNXM741158; chebi:146130), C28H46O2, charge 0, SMILES CC(C)=CCC[C@@H](C)[C@H]1CC[C@H]2C3=C(CC[C@]12C)[C@@]1(C)CC[C@H](O)[C@@H](CO)[C@@H]1CC3
- NADP(+) (MNXM5; chebi:58349), C21H25N7O17P3, charge -3, SMILES NC(=O)C1=CC=C[N+]([C@@H]2O[C@H](COP(=O)([O-])OP(=O)([O-])OC[C@H]3O[C@@H](N4C=NC5=C4N=CN=C5N)[C@H](OP(=O)([O-])[O-])[C@@H]3O)[C@@H](O)[C@H]2O)=C1
- 4alpha-formylzymosterol (MNXM739479; chebi:146131), C28H44O2, charge 0, SMILES CC(C)=CCC[C@@H](C)[C@H]1CC[C@H]2C3=C(CC[C@]12C)[C@@]1(C)CC[C@H](O)[C@@H](C=O)[C@@H]1CC3
- H2O (WATER; mnx:WATER), H2O, charge 0, SMILES [H]O[H]
EC numbers: 1.14.13.72 (Transferred entry: 1.14.18.9)

The same reaction in each source database:
- ModelSEED rxn26942 (RXN66-316.c.metaexp.NADP_NADPH): NADPH + O2 + H+ + 4alpha-hydroxymethyl-5alpha-cholesta-8,24-dien-3beta-ol = 2 H2O + NADP + 4alpha-formyl-5alpha-cholesta-8,24-dien-3beta-ol
- ModelSEED rxn37528 (RXN66-316.e.metaexp.NADP_NADPH): NADPH + O2 + H+ + 4alpha-hydroxymethyl-5alpha-cholesta-8,24-dien-3beta-ol = 2 H2O + NADP + 4alpha-formyl-5alpha-cholesta-8,24-dien-3beta-ol
- ModelSEED rxn37530 (RXN66-316.r.metaexp.NADP_NADPH): NADPH + O2 + H+ + 4alpha-hydroxymethyl-5alpha-cholesta-8,24-dien-3beta-ol = 2 H2O + NADP + 4alpha-formyl-5alpha-cholesta-8,24-dien-3beta-ol
